Complex: MRN double-strand break repair complex
Organism: Drosophila melanogaster
Complex Portal accession: CPX-10201
Also called: Mre11 complex; Mre11-Rad50-Nbs1 complex

Endo- and exonuclease complex that plays a central role in double-strand break (DSB) repair, DNA recombination, maintenance of telomere integrity and meiosis. It possesses single-strand endonuclease activity and double-strand-specific 3'-5' exonuclease activity, which are provided by MRE11. MRE11 and Rad50 form an ATP-regulated nuclease that senses DSBs and tethers DNA ends in close proximity via long Rad50 coiled-coil domains.

Gene Ontology: Mre11 complex (GO:0030870); nucleus (GO:0005634); 3'-5'-DNA exonuclease activity (GO:0008296); DNA double-strand break processing (GO:0000729); ATP binding (GO:0005524); ATP hydrolysis activity (GO:0016887)

Components:
- manganese(2+) (CHEBI:29035), 2 copies
- zinc(2+) (CHEBI:29105), 1 copy
- nbs (UniProt Q9VT40)
- rad50 (DNA repair protein RAD50, UniProt Q9W252), 2 copies
- mre11 (UniProt Q9XYZ4), 1 copy

EC: 3.1, 3.6
Rhea reactions: RHEA:13065
Evidence: physical interaction evidence used in manual assertion (ECO:0000353); intact:EBI-55393293
References: PMID 19520832, PMID 33556205